Ortholog: insulin-like growth factor-binding protein 10
KEGG ortholog K06829
Symbol: CYR61, CCN1, IGFBP10

Functional classification
KEGG Orthology (KO) > Brite Hierarchies > Protein families: genetic information processing > Membrane trafficking
Membrane trafficking > Endocytosis > Others > Insulin-like growth factor-binding proteins

Genes in model organisms
Homo sapiens (human): CCN1
Mus musculus (house mouse): Ccn1
Rattus norvegicus (rat): Ccn1
Danio rerio (zebrafish): ccn1, si:ch211-106h11.3, ccn1l1

Cross-references
GO: 0005520 0005178 0008201

References
Albrecht C et al. Muscarinic acetylcholine receptors induce the expression of the immediate early growth regulatory gene CYR61. J Biol Chem 275:28929-36 (2000) doi:10.1074/jbc.M003053200
